One subsystem of Sco-GEM, a genome-scale metabolic model of Streptomyces coelicolor A3(2): 1 reaction and 3 genes.
The model file names no subsystems; reactions are grouped by the subsystem or pathway that their identifiers have in BiGG, VMH, KEGG or MetaCyc, so a group may be only a fragment of its pathway.

1. undecaprenyl phosphate-N-acetyl-alpha-D-glucosamine transferase
   UDP-N-acetyl-D-glucosamine + Undecaprenyl phosphate => N-acetyl-alpha-D-glucosaminyl-phospho-ditrans,octacis-undecaprenol + UDP  (cytoplasm)
   Genes: G_SCO6374 or G_SCO4658 or G_SCO4875
   MetaNetX MNXR121352

Genes: G_SCO6374, G_SCO4658, G_SCO4875

Subsystem: type I lipoteichoic acid biosynthesis (S. aureus)